Mitochondrial complex III antagonism leading to growth inhibition (2)
Adverse outcome pathway 287, AOP-Wiki

Events in order:
1. Molecular initiating event: Inhibition, Mitochondrial complex III [molecular level]
2. Key event: Decrease, Adenosine triphosphate pool [cellular level]
3. Key event: Increase, Cell death [cellular level]
4. Adverse outcome: Decrease, Growth [individual level]

Prototypical stressors: Antimycin A (CAS 1397-94-0)

Taxa (evidence): Lemna minor, Daphnia magna, Danio rerio
Life stages: All life stages

Regulatory relevance (Decrease, Growth):
Growth is a regulatory relevant chronic toxicity endpoint for almost all organisms. Multiple OECD test guidelines have included growth either as a main endpoint of concern, or as an additional endpoint to be considered in the toxicity assessments. Relevant test guidelines include, but not only limited to:
-Test No. 201: Freshwater Alga and Cyanobacteria, Growth Inhibition Test
-Test No. 208: Terrestrial Plant Test: Seedling Emergence and Seedling Growth Test
-Test No. 211: Daphnia magna Reproduction Test
-Test No. 212: Fish, Short-term Toxicity Test on Embryo and Sac-Fry Stages
-Test No. 215: Fish, Juvenile Growth Test
-Test No. 221: Lemna sp. Growth Inhibition Test
-Test No. 228: Determination of Developmental Toxicity to Dipteran Dung Flies (Scathophaga stercoraria L. (Scathophagidae), Musca autumnalis De Geer (Muscidae))
-Test No. 241: The Larval Amphibian Growth and Development Assay (LAGDA)
-Test No. 407: Repeated Dose 28-day Oral Toxicity Study in Rodents
-Test No. 408: Repeated Dose 90-Day Oral Toxicity Study in Rodents
-Test No. 416: Two-Generation Reproduction Toxicity
-Test No. 422: Combined Repeated Dose Toxicity Study with the Reproduction/Developmental Toxicity Screening Test
-Test No. 443: Extended One-Generation Reproductive Toxicity Study
-Test No. 453: Combined Chronic Toxicity/Carcinogenicity Studies